Regulon: ctsR regulon
Organism: Bacillus subtilis 168
Source: CoryneRegNet 7
Regulator gene: BSU_00830, transcriptional regulator of class III stress genes

Targets (6):
- clpX (BSU_28220), protein unfolding ATPase required for presentation of proteins to proteases; Maxwell's demon: experimental (DBTBS), PMID 9852015
- trxA (BSU_28500), thioredoxin: experimental (DBTBS), PMID 9852015
- clpE (BSU_13700), ATP-dependent Clp protease (class III stress gene): site TTAATCAAAGTTGGTCAAACAAACC and AAAGTCAAAGATAGTCAGAGTATA and TTGGTCAAAGATAGTCAAATATTC and ATAGTCAAAGAAGGTCAAACCCAA and TTGGTCAAAGATGATCAAATTATTA, experimental (DBTBS), PMID 10320580
- clpP (BSU_34540), ATP-dependent Clp protease proteolytic subunit; Maxwell's demon: site TTTGACCTTTATTGACC, experimental (DBTBS), PMID 9987115
Operon starting at BSU_00830
  - ctsR (BSU_00830), transcriptional regulator of class III stress genes: site AAAGTCAAATATAGTCAAAGTCAGTAAAG, experimental (DBTBS), PMID 9987115
Operon starting at BSU_28200
  - lonA (BSU_28200), class III heat-shock ATP-dependent LonA protease: experimental (DBTBS), PMID 9852015
